XCL1
Organism: Homo sapiens
Protein name: Lymphotactin

Receptors in cell-cell communication lists:
1. XCR1 (Chemokine XC receptor 1): listed by Baccin 2019 (via LIANA), CellCall (via LIANA), CellChatDB (via LIANA), CellChatDB v2, CellPhoneDB (via LIANA), CellPhoneDB v5, CellTalkDB, Cellinker (via LIANA), ConnectomeDB2025, Guide to Pharmacology (via LIANA), HPMR (via LIANA), ICELLNET (via LIANA), ICELLNET v2, Kirouac 2010 (via LIANA), LIANA consensus, LRdb, NicheNet v1, NicheNet v2, OmniPath ligrecextra, Pavlicev 2017, Qiao 2014, Ramilowski 2015, connectomeDB2020, iTALK; XCR signalling; secreted signaling; KEGG: hsa04060; Signaling by Lymphotactin; ligand-receptor; Chemokine: C; secreted ligand; literature supported; stimulation; cytokine; PMID 24218476, 9632725, 22633458, 10699158, 11446740, 10518929, 25497737, 19556286
2. ADGRV1 (Adhesion G protein-coupled receptor V1): listed by CellPhoneDB (via LIANA), CellTalkDB, LIANA consensus, NicheNet v2; PMID 32103204
3. ADRA1A (Alpha-1A adrenergic receptor): listed by NicheNet v1; predicted
4. ADRA1B (Alpha-1B adrenergic receptor): listed by NicheNet v1; predicted
5. ADRA1D (Alpha-1D adrenergic receptor): listed by NicheNet v1; predicted
6. AGTR1 (Type-1 angiotensin II receptor): listed by NicheNet v1; predicted
7. AVPR1A (Vasopressin V1a receptor): listed by NicheNet v1; predicted
8. AVPR1B (Vasopressin V1b receptor): listed by NicheNet v1; predicted
9. BDKRB1 (B1 bradykinin receptor): listed by NicheNet v1; predicted
10. BDKRB2 (B2 bradykinin receptor): listed by NicheNet v1; predicted
11. CASR (Extracellular calcium-sensing receptor): listed by NicheNet v1; predicted
12. CCKAR (Cholecystokinin receptor type A): listed by NicheNet v1; predicted
13. CCKBR (Gastrin/cholecystokinin type B receptor): listed by NicheNet v1; predicted
14. CHRM1 (Muscarinic acetylcholine receptor M1): listed by NicheNet v1; predicted
15. CHRM3 (Muscarinic acetylcholine receptor M3): listed by NicheNet v1; predicted
16. CHRM5 (Muscarinic acetylcholine receptor M5): listed by NicheNet v1; predicted
17. CYSLTR1 (Cysteinyl leukotriene receptor 1): listed by NicheNet v1; predicted
18. CYSLTR2 (Cysteinyl leukotriene receptor 2): listed by NicheNet v1; predicted
19. EDNRA (Endothelin-1 receptor): listed by NicheNet v1; predicted
20. EDNRB (Endothelin receptor type B): listed by NicheNet v1; predicted
21. F2R (Proteinase-activated receptor 1): listed by NicheNet v1; predicted
22. F2RL1 (Proteinase-activated receptor 2): listed by NicheNet v1; predicted
23. F2RL2 (Proteinase-activated receptor 3): listed by NicheNet v1; predicted
24. F2RL3 (Proteinase-activated receptor 4): listed by NicheNet v1; predicted
25. FFAR1 (Free fatty acid receptor 1): listed by NicheNet v1; predicted
26. FFAR2 (Free fatty acid receptor 2): listed by NicheNet v1; predicted
27. FFAR3 (Free fatty acid receptor 3): listed by NicheNet v1; predicted
28. FPR2 (N-formyl peptide receptor 2): listed by NicheNet v1; predicted
29. GCGR (Glucagon receptor): listed by NicheNet v1; predicted
30. GHSR (Growth hormone secretagogue receptor type 1): listed by NicheNet v1; predicted
31. GNRHR (Gonadotropin-releasing hormone receptor): listed by NicheNet v1; predicted
32. GPR132 (Probable G protein-coupled receptor 132): listed by NicheNet v1; predicted
33. GPR17 (Uracil nucleotide/cysteinyl leukotriene receptor): listed by NicheNet v1; predicted
34. GPR4 (G protein-coupled receptor 4): listed by NicheNet v1; predicted
35. GPR65 (G protein-coupled receptor 65): listed by NicheNet v1; predicted
36. GPR68 (G protein-coupled receptor 68): listed by NicheNet v1; predicted
37. GPRC6A (G protein-coupled receptor family C group 6 member A): listed by NicheNet v1; predicted
38. GRM1 (Metabotropic glutamate receptor 1): listed by NicheNet v1; predicted
39. GRM5 (Metabotropic glutamate receptor 5): listed by NicheNet v1; predicted
40. GRPR (Gastrin-releasing peptide receptor): listed by NicheNet v1; predicted
41. HCRTR1 (Orexin/Hypocretin receptor type 1): listed by NicheNet v1; predicted
42. HCRTR2 (Orexin receptor type 2): listed by NicheNet v1; predicted
43. HRH1 (Histamine H1 receptor): listed by NicheNet v1; predicted
44. HTR2A (5-hydroxytryptamine receptor 2A): listed by NicheNet v1; predicted
45. HTR2B (5-hydroxytryptamine receptor 2B): listed by NicheNet v1; predicted
46. HTR2C (5-hydroxytryptamine receptor 2C): listed by NicheNet v1; predicted
47. KISS1R (KiSS-1 receptor): listed by NicheNet v1; predicted
48. LPAR1 (Lysophosphatidic acid receptor 1): listed by NicheNet v1; predicted
49. LPAR2 (Lysophosphatidic acid receptor 2): listed by NicheNet v1; predicted
50. LPAR3 (Lysophosphatidic acid receptor 3): listed by NicheNet v1; predicted
51. LPAR4 (Lysophosphatidic acid receptor 4): listed by NicheNet v1; predicted
52. LPAR5 (Lysophosphatidic acid receptor 5): listed by NicheNet v1; predicted
53. LPAR6 (Lysophosphatidic acid receptor 6): listed by NicheNet v1; predicted
54. LTB4R (Leukotriene B4 receptor 1): listed by NicheNet v1; predicted
55. LTB4R2 (Leukotriene B4 receptor 2): listed by NicheNet v1; predicted
56. MCHR1 (Melanin-concentrating hormone receptor 1): listed by NicheNet v1; predicted
57. NMBR (Neuromedin-B receptor): listed by NicheNet v1; predicted
58. NMUR1 (Neuromedin-U receptor 1): listed by NicheNet v1; predicted
59. NMUR2 (Neuromedin-U receptor 2): listed by NicheNet v1; predicted
60. NPFFR1 (Neuropeptide FF receptor 1): listed by NicheNet v1; predicted
61. NPFFR2 (Neuropeptide FF receptor 2): listed by NicheNet v1; predicted
62. NPSR1 (Neuropeptide S receptor): listed by NicheNet v1; predicted
63. NTSR1 (Neurotensin receptor type 1): listed by NicheNet v1; predicted
64. NTSR2 (Neurotensin receptor type 2): listed by NicheNet v1; predicted
65. OPN4 (Melanopsin): listed by NicheNet v1; predicted
66. OXTR (Oxytocin receptor): listed by NicheNet v1; predicted
67. P2RY1 (P2Y purinoceptor 1): listed by NicheNet v1; predicted
68. P2RY10 (Putative P2Y purinoceptor 10): listed by NicheNet v1; predicted
69. P2RY2 (P2Y purinoceptor 2): listed by NicheNet v1; predicted
70. P2RY6 (P2Y purinoceptor 6): listed by NicheNet v1; predicted
71. PROKR1 (Prokineticin receptor 1): listed by NicheNet v1; predicted
72. PROKR2 (Prokineticin receptor 2): listed by NicheNet v1; predicted
73. PTAFR (Platelet-activating factor receptor): listed by NicheNet v1; predicted
74. PTGER1 (Prostaglandin E2 receptor EP1 subtype): listed by NicheNet v1; predicted
75. PTGFR (Prostaglandin F2-alpha receptor): listed by NicheNet v1; predicted
76. QRFPR (Pyroglutamylated RF-amide peptide receptor): listed by NicheNet v1; predicted
77. TACR1 (Substance-P receptor): listed by NicheNet v1; predicted
78. TACR2 (Substance-K receptor): listed by NicheNet v1; predicted
79. TACR3 (Neuromedin-K receptor): listed by NicheNet v1; predicted
80. TBXA2R (Thromboxane A2 receptor): listed by NicheNet v1; predicted
81. TRHR (Thyrotropin-releasing hormone receptor): listed by NicheNet v1; predicted
82. UTS2R (Urotensin-2 receptor): listed by NicheNet v1; predicted